Alternating hemiplegia of childhood
KEGG disease H00998
Category: Nervous system disease

Alternating hemiplegia of childhood (AHC) is a rare disorder with onset before 18 months of age. The earliest manifestations of AHC are recurrent bilateral attacks of hemiplegia lasting minutes to days, abnormal ocular movements, and autonomic disturbances. A characteristic feature of AHC is the disappearance of all abnormalities when the child falls asleep.

## Genes
* (AHC1) ATP1A2 (ATPase Na+/K+ transporting subunit alpha 2)
* (AHC2) ATP1A3 (ATPase Na+/K+ transporting subunit alpha 3)

## Pathways
* Thyroid hormone signaling pathway (hsa04919)
* Mineral absorption (hsa04978)
* Insulin secretion (hsa04911)
* Gastric acid secretion (hsa04971)
* Cardiac muscle contraction (hsa04260)
* Aldosterone synthesis and secretion (hsa04925)
* Endocrine and other factor-regulated calcium reabsorption (hsa04961)

## Classification
* Human diseases in ICD-11 classification > 21 Symptoms, signs or clinical findings, not elsewhere classified > Symptoms, signs or clinical findings of the nervous system > Symptoms or signs involving the nervous system > Paralytic symptoms > MB53  Hemiplegia

## Comment
* Hemiplegic migraine (H00775) and alternating hemiplegia of childhood (AHC) share some clinical features.

## Cross-references
* ICD-11: MB53.0
* MeSH: C536589
* OMIM: 104290 614820

## References
* Bourgeois M et al. Alternating hemiplegia of childhood. J Pediatr 122:673-9 (1993) PMID:8496742
* Neville BG and Ninan M. The treatment and management of alternating hemiplegia of childhood. Dev Med Child Neurol 49:777-80 (2007) PMID:17880649 [description, drug, env_factor]
* Bassi MT et al. A novel mutation in the ATP1A2 gene causes alternating hemiplegia of childhood. J Med Genet 41:621-8 (2004) PMID:15286158 [description, gene]
* Kanavakis E et al. Alternating hemiplegia of childhood: a syndrome inherited with an autosomal dominant trait. Dev Med Child Neurol 45:833-6 (2003) PMID:14667076 [description]
* de Vries B et al. CACNA1A mutation linking hemiplegic migraine and alternating hemiplegia of childhood. Cephalalgia 28:887-91 (2008) PMID:18498393 [description]
* Rosewich H et al. Heterozygous de-novo mutations in ATP1A3 in patients with alternating hemiplegia of childhood: a whole-exome sequencing gene-identification study. Lancet Neurol 11:764-73 (2012) doi:10.1016/S1474-4422(12)70182-5
